Organism: Homo sapiens
Source: DisGeNet, disease

Members (16):
- ALB, ALOX5, FCER1A, GSTM1, HLA-DPB1, HLA-DQB1, HLA-DRB1, HNMT, ICAM1, IL18, IL1B, MPO, SELE, TGFB1, TNF, VCAM1

Category: Urticaria